Reaction: UDP (MNXM1102128) + (2S)-hesperetin 7-O-beta-D-glucoside (MNXM1371262) + H(+) (MNXM1) = UDP-alpha-D-glucose (MNXM1364019) + (2S)-hesperetin (MNXM2681)
Mass and charge balanced.

The same reaction in each source database:
- KEGG: UDP-glucose + Hesperetin <=> UDP + Hesperetin 7-O-glucoside
- MetaCyc: UDP-alpha-D-glucose + (2S)-hesperetin => hesperitin-7-O-beta-D-glucoside + UDP
- Rhea: (2S)-hesperetin + UDP-alpha-D-glucose = (2S)-hesperetin 7-O-beta-D-glucoside + UDP + H(+)
- ModelSEED: UDP-glucose + Hesperetin = UDP + Hesperetin 7-O-glucoside
- ModelSEED: Hesperetin + UDP-GLUCOSE = UDP + hesperitin-7-O-beta-D-glucoside
- ModelSEED: UDP-glucose + Hesperetin = UDP + hesperitin-7-O-beta-D-glucoside

Names: UDP-glucose:flavanone 7-O-beta-D-glucosyltransferase; R08021; RXN-7755.c; RXN-7755.c.metaexp.CPD-12575; flavanone 7-O-beta-glucosyltransferase
EC numbers: 2.4.1.185 (flavanone 7-O-beta-glucosyltransferase)
Source identifiers: KEGG R08021, MetaCyc RXN-7755, Rhea 65244, ModelSEED rxn07811, ModelSEED rxn24425, ModelSEED rxn37292
MetaNetX MNXR152513
